Reaction: Atorvastatin-acid (MNXM1368376) + H(+) (MNXM1) + O2 (MNXM735438) + NADPH (MNXM738702) = ortho-hydroxyatorvastatin (MNXM159054) + NADP(+) (MNXM5) + H2O (WATER)
Mass and charge balanced.
Compounds:
- Atorvastatin-acid (MNXM1368376; biggM:atvacid), C33H35FN2O5, charge 0, SMILES CC(C)C1=C(C(=O)NC2=CC=CC=C2)C(C2=CC=CC=C2)=C(C2=CC=C(F)C=C2)N1CCC(O)CC(O)CC(=O)O
- H(+) (MNXM1; mnx:PROTON), H, charge 1, SMILES [H+]
- O2 (MNXM735438; chebi:15379), O2, charge 0, SMILES O=O
- NADPH (MNXM738702; chebi:57783), C21H26N7O17P3, charge -4, SMILES NC(=O)C1=CN([C@@H]2O[C@H](COP(=O)([O-])OP(=O)([O-])OC[C@H]3O[C@@H](N4C=NC5=C4N=CN=C5N)[C@H](OP(=O)([O-])[O-])[C@@H]3O)[C@@H](O)[C@H]2O)C=CC1
- ortho-hydroxyatorvastatin (MNXM159054; chebi:169599), C33H35FN2O6, charge 0, SMILES CC(C)C1=C(C(=O)NC2=C(O)C=CC=C2)C(C2=CC=CC=C2)=C(C2=CC=C(F)C=C2)N1CCC(O)CC(O)CC(=O)O
- NADP(+) (MNXM5; chebi:58349), C21H25N7O17P3, charge -3, SMILES NC(=O)C1=CC=C[N+]([C@@H]2O[C@H](COP(=O)([O-])OP(=O)([O-])OC[C@H]3O[C@@H](N4C=NC5=C4N=CN=C5N)[C@H](OP(=O)([O-])[O-])[C@@H]3O)[C@@H](O)[C@H]2O)=C1
- H2O (WATER; mnx:WATER), H2O, charge 0, SMILES [H]O[H]

The same reaction in each source database:
- BiGG: H2O H2O + Nicotinamide adenine dinucleotide phosphate + 2-hydroxy-atorvastatin-acid / ortho-hydroxy-atorvastatin acid = H+ + Nicotinamide adenine dinucleotide phosphate - reduced + O2 O2 + Atorvastatin-acid
- VMH: O2 + h + Nicotinamide adenine dinucleotide phosphate - reduced + atorvastatin-acid => Water + Nicotinamide adenine dinucleotide phosphate + 2-hydroxy-atorvastatin-acid / ortho-hydroxy-atorvastatin acid

Names: Oxidation of atorvastatin acid to 2-hydroxy-atorvastatin-acid in hepatocytes

Source identifiers: BiGG 2HATVACIDOXDhc, VMH 2HATVACIDOXDhc
MetaNetX MNXR153866
